5,6-Indolequinone-2-carboxylic acid (cpd17924) in ModelSEED biochemistry

formula C9H4NO4, charge -1; SMILES O=C1C=c2cc(C(=O)[O-])[nH]c2=CC1=O; InChIKey FXURFKFOPCZEKG-UHFFFAOYSA-M

Synonyms: 5,6-bis(oxidanylidene)-1H-indole-2-carboxylate; 5,6-diketo-1H-indole-2-carboxylate; 5,6-dioxo-1H-indole-2-carboxylate; 5,6-dioxo-5,6-dihydro-1H-indole-2-carboxylate; 5,6-indolequinone-2-carboxylate; ICQA; indole-5,6-quinone-2-carboxylate

KEGG C17938; MetaCyc CPD-12374; ChEBI 177869

Formed in:
- O2 + 2 DHICA => 2 H2O + 2 5,6-Indolequinone-2-carboxylic acid (rxn14143, EC 1.14.18.-)
- O2 + 2 H+ + DHICA => 2 H2O + 5,6-Indolequinone-2-carboxylic acid (rxn21787)
- O2 + DHICA + Donor-H2 <=> 2 H2O + 5,6-Indolequinone-2-carboxylic acid + Acceptor (rxn41694)
Consumed in:
- 5,6-Indolequinone-2-carboxylic acid <=> Eumelanin (rxn15631)
- Indole-5,6-quinone + 5,6-Indolequinone-2-carboxylic acid <=> CPD-12378 (rxn21789)
- DHICA + DHI + Indole-5,6-quinone + 5,6-Indolequinone-2-carboxylic acid <=> CPD-12378 (rxn43110)